Pathway: NAD(+) biosynthesis
Organism: Burkholderia cenocepacia (strain ATCC BAA-245 / DSM 16553 / LMG 16656 / NCTC 13227 / J2315 / CF5610) (Burkholderia cepacia (strain J2315))

Class: Cofactor biosynthesis

Sub-pathway: deamido-NAD(+) from nicotinate D-ribonucleotide
Step 1 of 1: Probable nicotinate-nucleotide adenylyltransferase, gene nadD (BceJ2315_23510), UniProt B4E5R9, EC 2.7.7.18
  nicotinate beta-D-ribonucleotide + ATP + H(+) = deamido-NAD(+) + diphosphate [RHEA:22860]
  Function: Catalyzes the reversible adenylation of nicotinate mononucleotide (NaMN) to nicotinic acid adenine dinucleotide (NaAD).
  Evidence for the pathway: by sequence model

Sub-pathway: NAD(+) from deamido-NAD(+) (ammonia route)
Step 1 of 1: NH(3)-dependent NAD(+) synthetase, gene nadE (BceJ2315_59160), UniProt B4EIP2, EC 6.3.1.5
  deamido-NAD(+) + NH4(+) + ATP = AMP + diphosphate + NAD(+) + H(+) [RHEA:21188]
  Evidence for the pathway: by sequence model

Sub-pathway: quinolinate from L-kynurenine
Step 3 of 3: 3-hydroxyanthranilate 3,4-dioxygenase, gene nbaC (BceJ2315_55670), UniProt B4EFS7, EC 1.13.11.6
  3-hydroxyanthranilate + O2 = (2Z,4Z)-2-amino-3-carboxymuconate 6-semialdehyde [RHEA:17953]
  Cofactors: Fe(2+)
  Function: Catalyzes the oxidative ring opening of 3-hydroxyanthranilate to 2-amino-3-carboxymuconate semialdehyde, which spontaneously cyclizes to quinolinate.
  Evidence for the pathway: by sequence model
